Phenylalanine, tyrosine and tryptophan biosynthesis in Komagataella pastoris
Subsystem of Irani2015 - Genome-scale metabolic model of P.pastoris N-glycosylation (BioModels BIOMD0000001096), a genome-scale metabolic model of Komagataella pastoris. It holds 18 reactions and 16 genes.

- H+_H + NADPH_C21H30N7O17P3 + 3-Dehydroshikimate_C7H8O5 → NADP+_C21H28N7O17P3 + Shikimate_C7H10O5 in the cytosol. Shikimate:NADP+ 3-oxidoreductase, encoded by PAS_chr3_0506.
- ATP_C10H16N5O13P3 + Shikimate_C7H10O5 → ADP_C10H15N5O10P2 + Shikimate 3-phosphate_C7H11O8P in the cytosol. ATP:shikimate 3-phosphotransferase, encoded by PAS_chr3_0506.
- Phosphoenolpyruvate_C3H5O6P + Shikimate 3-phosphate_C7H11O8P → Orthophosphate_H3O4P + 5-O-(1-Carboxyvinyl)-3-phosphoshikimate_C10H13O10P in the cytosol. Phosphoenolpyruvate:3-phosphoshikimate, encoded by PAS_chr3_0506.
- 5-O-(1-Carboxyvinyl)-3-phosphoshikimate_C10H13O10P → Orthophosphate_H3O4P + Chorismate_C10H10O6 in the cytosol. 5-O-(1-Carboxyvinyl)-3-phosphoshikimate phosphate-lyase, encoded by PAS_chr2-1_0637.
- L-Glutamine_C5H10N2O3 + Chorismate_C10H10O6 → Pyruvate_C3H4O3 + L-Glutamate_C5H9NO4 + Anthranilate_C7H7NO2 in the cytosol. chorismate pyruvate-lyase (amino-accepting; anthranilate-forming), encoded by (PAS_chr3_0962) or (PAS_chr2-1_0158) or (PAS_chr2-2_0075).
- L-Glutamate_C5H9NO4 + Phenylpyruvate_C9H8O3 ⇌ 2-Oxoglutarate_C5H6O5 + L-Phenylalanine_C9H11NO2 in the cytosol. L-Phenylalanine:2-oxoglutarate aminotransferase, encoded by (PAS_chr1-4_0608) or (PAS_chr4_0147).
- L-Glutamate_C5H9NO4 + 3-(4-Hydroxyphenyl)pyruvate_C9H8O4 ⇌ 2-Oxoglutarate_C5H6O5 + L-Tyrosine_C9H11NO3 in the cytosol. L-Tyrosine:2-oxoglutarate aminotransferase, encoded by (PAS_chr1-4_0608) or (PAS_chr4_0147).
- 5-Phospho-alpha-D-ribose 1-diphosphate_C5H13O14P3 + Anthranilate_C7H7NO2 → Diphosphate_H4O7P2 + N-(5-Phospho-D-ribosyl)anthranilate_C12H16NO9P in the cytosol. N-(5-Phospho-D-ribosyl)anthranilate:pyrophosphate, encoded by PAS_chr4_0294.
- N-(5-Phospho-D-ribosyl)anthranilate_C12H16NO9P → 1-(2-Carboxyphenylamino)-1-deoxy-D-ribulose 5-phosphate_C12H16NO9P in the cytosol. N-(5-Phospho-beta-D-ribosyl)anthranilate ketol-isomerase, encoded by PAS_chr1-3_0029.
- 1-(2-Carboxyphenylamino)-1-deoxy-D-ribulose 5-phosphate_C12H16NO9P → H2O_H2O + CO2_CO2 + Indoleglycerol phosphate_C11H14NO6P in the cytosol. 1-(2-Carboxyphenylamino)-1-deoxy-D-ribulose-5-phosphate, encoded by PAS_chr3_0962.
- Indoleglycerol phosphate_C11H14NO6P + L-Serine_C3H7NO3 → H2O_H2O + D-Glyceraldehyde 3-phosphate_C3H7O6P + L-Tryptophan_C11H12N2O2 in the cytosol. L-serine hydro-lyase (adding indole; L-tryptophan-forming), encoded by (PAS_chr3_0634) or (PAS_chr2-1_0679).
- Indoleglycerol phosphate_C11H14NO6P ⇌ D-Glyceraldehyde 3-phosphate_C3H7O6P + Indole_C8H7N in the cytosol. (1S,2R)-1-C-(indol-3-yl)glycerol 3-phosphate D-glyceraldehyde-3-phosphate lyase, encoded by (PAS_chr3_0634) or (PAS_chr2-1_0679).
- H2O_H2O + Phosphoenolpyruvate_C3H5O6P + D-Erythrose 4-phosphate_C4H9O7P → Orthophosphate_H3O4P + 2-Dehydro-3-deoxy-D-arabino-heptonate 7-phosphate_C7H13O10P in the cytosol. Phosphoenolpyruvate:D-erythrose-4-phosphate, encoded by (PAS_chr1-4_0218) or (PAS_chr3_0936).
- 2-Dehydro-3-deoxy-D-arabino-heptonate 7-phosphate_C7H13O10P → Orthophosphate_H3O4P + 3-Dehydroquinate_C7H10O6 in the cytosol. 2-Dehydro-3-deoxy-D-arabino-heptonate 7-phosphate phosphate-lyase, encoded by PAS_chr3_0506.
- 3-Dehydroquinate_C7H10O6 → H2O_H2O + 3-Dehydroshikimate_C7H8O5 in the cytosol. 3-Dehydroquinate hydro-lyase, encoded by PAS_chr3_0506.
- Chorismate_C10H10O6 → Prephenate_C10H10O6 in the cytosol. Chorismate pyruvatemutase, encoded by (PAS_chr4_0437) or (PAS_chr4_0050).
- NADP+_C21H28N7O17P3 + Prephenate_C10H10O6 → H+_H + CO2_CO2 + NADPH_C21H30N7O17P3 + 3-(4-Hydroxyphenyl)pyruvate_C9H8O4 in the cytosol. Prephenate:NADP+ oxidoreductase(decarboxylating), encoded by PAS_chr2-2_0317.
- Prephenate_C10H10O6 → H2O_H2O + CO2_CO2 + Phenylpyruvate_C9H8O3 in the cytosol. prephenate hydro-lyase (decarboxylating; phenylpyruvate-forming), encoded by PAS_chr4_0437.